Ingenuity Pathway Analysis (IPA) Interaction Network
Neuroproteomic Profiling of the Anxiolytic Potential of Stypopodium zonale in Drosophila. Lymelsie Aponte Ramos, et al. Int J Mol Sci. 2026 Mar;27(5). PMC12984897, F5

Ingenuity Pathway Analysis (IPA) Interaction Network. In the IPA Interaction Network, IPA identifies clusters of proteins that participate in a given neurobiological process and displays that process as a functional node. Each protein is color-coded according to its expression change: red indicates upregulation and green indicates downregulation. Functional nodes themselves carry directionality predictions: orange functions are predicted to be activated, blue functions are predicted to be inhibited, and gray functions lack sufficient evidence for directional prediction. The lines connecting proteins to these functions specify the type of relationship: solid lines represent direct interactions, dashed lines represent indirect interactions, and yellow lines indicate relationships with inconsistent or contradictory supporting evidence. Directional arrows (→) denote activation, and inhibitory symbols (┤) denote suppression

Candidate Homo sapiens genes, from OCR of the figure and alias matching: GAPDH, ATP6V0C, SCGN, DNAJC5, HSD17B10, GSTO1, VAMP2, PPP3R1, TPPP, PICALM, SH3GL3, GNA13, GAD1, DNAJC12, CARHSP1, OPN4, ROS1, ANXA6
